MNXR202103: reaction in the MetaNetX namespace

Reaction: PMF [side 1] + 1-O-(1Z-hexadecenyl)-sn-glycero-3-phosphoethanolamine [side 1] = PMF [side 2] + 1-O-(1Z-hexadecenyl)-sn-glycero-3-phosphoethanolamine [side 2]
Mass and charge balanced. Transport between compartments.
Compounds:
- PMF (MNXM01; mnx:PMF), H, charge 1, SMILES [H+]
- 1-O-(1Z-hexadecenyl)-sn-glycero-3-phosphoethanolamine (MNXM340719; chebi:133139), C21H44NO6P, charge 0, SMILES CCCCCCCCCCCCCC/C=C/OC[C@@H](O)COP(=O)([O-])OCC[NH3+]

The same reaction in each source database:
- Rhea 74459: 1-O-(1Z-hexadecenyl)-sn-glycero-3-phosphoethanolamine(out) + H(+)(out) = 1-O-(1Z-hexadecenyl)-sn-glycero-3-phosphoethanolamine(in) + H(+)(in)
